Hopx: innate immunity interactions
Curated in InnateDB. Organism: Mus musculus.

- Cleavage reaction involving Gzmb and Hopx (protein cleavage; Gzmb as enzyme, Hopx as enzyme target). protease assay, PMID 15280543
- EPC1 physically interacts with Hopx (physical interaction). anti tag coimmunoprecipitation, embryonic kidney cell line, PMID 17192267